Possible Homo sapiens genes, matched automatically to the figure's text: CDK2, MIR466, PTEN, WTAP, BCAR4, CPSF4, YTHDF2, MDM2

Caption: The regulatory function of oncogenic and tumor suppressor long non-coding RNAs in p53 signaling pathway in the pathogenesis of esophageal cancer. CDK2, cyclin dependent kinase 2; CDK416, cyclin dependent kinase 416; CPSF4, cleavage and polyadenylation specific factor 4; ELAVL1, ELAV like RNA binding protein 1; ESCC, esophageal squamous cell carcinoma; MDM2, murine double minute 2; miR-139-3P, microRNA-139-3p; miR-466, microRNA-466; mRNA, messenger ribonucleic acid; P, phosphorylation; P53, tumor protein p53; PTEN, phosphatase and tensin homolog; YTHDF2, YTH N6-methyladenosine RNA binding protein 2
Paper: Current advances in the functional role of long non-coding RNAs in the oncogenesis and metastasis of esophageal squamous cell carcinoma: a narrative review. Haitao Wei, et al. Transl Cancer Res. 2025 Mar 27;14(3). PMC11985188, F4
Pathway figure: Regulatory function of oncogenic and tumor suppressor long non-coding RNAs in p53 signaling pathway in the pathogenesis of esophageal cancer
